# BirA regulon

Organism: Chromobacterium violaceum ATCC 12472
Source: RegPrecise 3
Regulator type: Transcription factor
Regulation mode: repressor
Size: 7 genes in 2 operons
Method: comparative genomics reconstruction; positions are relative to the first gene's start codon

Regulated operons:
Operon bioB-bioF-CV4379-CV3478-bioH-bioC
  Site: TTGTCAATT-(14)-GTTTGACAG at -132 (score 8)
  bioB (CV4381): Biotin synthase (EC 2.8.1.6)
  bioF (CV4380): 8-amino-7-oxononanoate synthase (EC 2.3.1.47)
  CV4379: Sensory box/GGDEF family protein
  CV3478 (CV4378): Phosphatidylethanolamine N-methyltransferase (EC 2.1.1.17)
  bioH (CV4377): Biotin synthesis protein bioH
  bioC (CV4376): Biotin synthesis protein bioC
Operon COG1040
  Site: CTGTCAAAC-(14)-AATTGACAA at -39 (score 8)
  COG1040 (CV4382): Competence protein F homolog, phosphoribosyltransferase domain; protein YhgH required for utilization of DNA as sole source of carbon and energy

Biological process: Biotin biosynthesis
Effector: Biotin
Regulator family: BirA
Regulator locus tag: CV0486
Regulog: BirA - Various betaproteobacteria
